Transferred to 1.14.13.82
EC 1.2.3.12
Class: Oxidoreductases > Acting on the aldehyde or oxo group of donors > With oxygen as acceptor

## Comment
  Transferred entry: vanillate demethylase. Now EC 1.14.13.82, vanillate monooxygenase

## History
  EC 1.2.3.12 created 2000, deleted 2003
